Salb-GEM: Glutamate metabolism;Glutathione metabolism
Organism: Streptomyces albus J1074
1 reaction and 1 gene.
The model file names no subsystems; reactions are grouped by the subsystem or pathway that their identifiers have in BiGG, VMH, KEGG or MetaCyc, so a group may be only a fragment of its pathway.

1. glutamate--cysteine ligase;glutamate-cysteine ligase;glutamatemdashcysteine ligase;gamma-glutamylcysteine synthetase, EC 6.3.2.2
   ATP + L-Cysteine + L-Glutamate => ADP + gamma-L-glutamyl-L-cysteine + H+ + Phosphate  (cytoplasm)
   Genes: XNR_5672
   Note: Included by getModelFromHomology